Mir296 (MGI:MGI:3619269)
GO-CAM causal activity model. Organism: Mus musculus.

Annotated activities:
- Mir296 acts causally upstream of or within negative regulation of gene expression [direct assay: PMID 18806776]
- Mir296 acts causally upstream of or within cellular response to leukemia inhibitory factor [expression pattern: PMID 20439489]
- Mir296 acts causally upstream of or within sensory perception of sound [expression pattern: PMID 23646144]
- Mir296 acts causally upstream of or within ossification [direct assay: PMID 25751060]
- Mir296 acts causally upstream of or within cellular response to ethanol [expression pattern: PMID 19091803]